ytpA to ytpB operon
Bacillus subtilis 168, SubtiWiki

Genes in order:
1. ytpA (BSU_30510): phospholipase
2. ytpB (BSU_30500): tetraprenyl-beta-curcumene synthase

Sigma factor: sigM
